TFEC
Organism: Homo sapiens
Identifier: O14948
Protein name: Transcription factor EC

Regulation collected from pathway and interaction resources:
- Signalling regulators without a cited paper, each activates TFEC: MYB [Wang]
- PAX6 (Paired box protein Pax-6) induces transcription of TFEC [Pavlidis2021, ReMap, DoRothEA confidence D; PMID 22792072]
- SPI1 (Transcription factor PU.1) induces transcription of TFEC [ARACNe-GTEx, ExTRI, FANTOM4, GEREDB, JASPAR, PAZAR, ReMap, RegNetwork, TFactS, TRED, DoRothEA confidence A; PMID 9973413]
- Binding partners, no direction known: MITF [HPRD, SPIKE; PMID 11818452, 16189514]; TFEB [HPRD, SPIKE; PMID 9806910, 16189514]

Intercellular roles and location: intracellular